KLK13 (kallikrein-related peptidase 13)
Signalling relations curated in SPIKE. Organism: Homo sapiens.

Member of: Kallikreins (family)